Simplified model of DNL in fructose-stimulated conditions
Modeling fructose-load-induced hepatic de-novo lipogenesis by model simplification. Richard J Allen, et al. Gene Regul Syst Bio. 2017;11:1177625017690133. PMC5397296, F3

Simplified model of DNL in fructose-stimulated conditions. This model structure was designed based on known biology, experimental protocol, and the simplification of a larger metabolic pathway ().
